Text mining of the figure suggests these Homo sapiens genes: UFD1, EIF4G2, PSMD2, VCP, CFDP1, GEMIN4, PSMA1, PSMA2, PSMA3, PSMA4, PSMA5, PSMA6, PSMA7, PSMA8, PSMB1, PSMB10, PSMB2, PSMB3, PSMB4, PSMB5, PSMB6, PSMB7, PSMB8, PSMB9, PSMC1, PSMC2, PSMC3, PSMC4, PSMC5, PSMC6, PSMD1, PSMD10, PSMD11, PSMD12, PSMD13, PSMD14, PSMD3, PSMD4, PSMD5, PSMD6, PSMD7, PSMD8, PSMD9, PSME1, PSME2, PSME3, PSMF1, SEM1, USP5, NPLOC4

Caption: Schematic diagram of the mechanism of the synergistic effect of CuET and GSKJ4 in the treatment of ESCC. The red cross characterizes the inhibition of the signaling pathway
Paper: Targeting Esophageal Squamous Cell Carcinoma by Combining Copper Ionophore Disulfiram and JMJD3/UTX Inhibitor GSK J4. Canlin Yang, et al. Cancers (Basel). 2023 Nov;15(22). PMC10670038, F6
Pathway figure: Mechanism of the synergistic effect of CuET and GSKJ4 in the treatment of ESCC
